MNXR139938: 1-alkylglycerophosphocholine O-acyltransferase

Reaction: CoA + a plasmanylcholine = a 1-alkyl-2-lyso-sn-glycero-3-phosphocholine + an acyl-CoA
Not balanced or not checked.
EC numbers: 2.3.1.63 (1-alkylglycerophosphocholine O-acyltransferase)

The same reaction in each source database:
- MetaCyc 2.3.1.63-RXN: an acyl-CoA + a 1-alkyl-2-lyso-sn-glycero-3-phosphocholine = a plasmanylcholine + coenzyme A
